Organism: Homo sapiens

Regulation collected from pathway and interaction resources:
CTCF (Transcriptional repressor CTCF) induces transcription of [this gene product] [DoRothEA-A, ORegAnno, PAZAR, DoRothEA confidence A; PMID 22951020]
E2F4 (Transcription factor E2F4) regulates transcription of [this gene product] [HTRIdb; PMID 17531812]
Binding partners, no direction known: EFS [HPRD, HuRI, SPIKE; PMID 16189514]; HOXA1 [HPRD, SPIKE; PMID 16189514]; RAB3IP [HuRI, IntAct; PMID 25416956]; RAD54B [HPRD, SPIKE; PMID 16189514]; TRAPPC12 [HINT, Lit-BM-17; PMID 21525244, 33961781, 26186194]; TRAPPC2L [HINT, HuRI; PMID 21525244, 33961781]; TRAPPC3 [HINT, HPRD, HuRI, IntAct, Lit-BM-17, SPIKE; PMID 16262728, 16828797, 18930054, 21525244, 16189514, 25416956, 31515488, 32296183, 11805826]; TRAPPC4 [Lit-BM-17, SPIKE; PMID 17110339, 17145710]; ZNRD2 [HPRD, SPIKE; PMID 16189514]

Intercellular roles and location: intracellular

Target: TRAPPC6A
Identifier: O75865
Protein name: Trafficking protein particle complex subunit 6A